MNXR166611: reaction in the MetaNetX namespace

Reaction: ADP-L-glycero-beta-D-manno-heptose (MNXM1108522) + alpha-D-Glc-(1->3)-L-alpha-D-Hep-(1->3)-4-O-PO3(2-)-L-alpha-D-Hep-(1->5)-[alpha-Kdo-(2->4)]-alpha-Kdo-(2->6)-lipid A (MNXM734819) = H(+) (MNXM1) + alpha-D-Glc-(1->3)-[L-alpha-D-Hep-(1->7)]-L-alpha-D-Hep-(1->3)-4-O-PO3(2-)-L-alpha-D-Hep-(1->5)-[alpha-Kdo-(2->4)]-alpha-Kdo-(2->6)-lipid A (MNXM3608) + ADP (MNXM40333)
Mass and charge balanced.
Compounds:
- ADP-L-glycero-beta-D-manno-heptose (MNXM1108522; chebi:61506), C17H25N5O16P2, charge -2, SMILES NC1=C2N=CN([C@@H]3O[C@H](COP(=O)([O-])OP(=O)([O-])O[C@@H]4O[C@H]([C@@H](O)CO)[C@@H](O)[C@H](O)[C@@H]4O)[C@@H](O)[C@H]3O)C2=NC=N1
- alpha-D-Glc-(1->3)-L-alpha-D-Hep-(1->3)-4-O-PO3(2-)-L-alpha-D-Hep-(1->5)-[alpha-Kdo-(2->4)]-alpha-Kdo-(2->6)-lipid A (MNXM734819; chebi:61998), C130H229N2O59P3, charge -8, SMILES CCCCCCCCCCCCCC(=O)O[C@H](CCCCCCCCCCC)CC(=O)O[C@@H]1[C@@H](NC(=O)C[C@@H](CCCCCCCCCCC)OC(=O)CCCCCCCCCCC)[C@H](OC[C@H]2O[C@H](OP(=O)([O-])[O-])[C@H](NC(=O)C[C@H](O)CCCCCCCCCCC)[C@@H](OC(=O)C[C@H](O)CCCCCCCCCCC)[C@@H]2O)O[C@H](CO[C@]2(C(=O)[O-])C[C@@H](O[C@]3(C(=O)[O-])C[C@@H](O)[C@@H](O)[C@@H]([C@H](O)CO)O3)[C@@H](O[C@H]3O[C@H]([C@@H](O)CO)[C@@H](OP(=O)([O-])[O-])[C@H](O[C@H]4O[C@H]([C@@H](O)CO)[C@@H](O)[C@H](O[C@H]5O[C@H](CO)[C@@H](O)[C@H](O)[C@H]5O)[C@@H]4O)[C@@H]3O)[C@@H]([C@H](O)CO)O2)[C@H]1OP(=O)([O-])[O-]
- H(+) (MNXM1; mnx:PROTON), H, charge 1, SMILES [H+]
- alpha-D-Glc-(1->3)-[L-alpha-D-Hep-(1->7)]-L-alpha-D-Hep-(1->3)-4-O-PO3(2-)-L-alpha-D-Hep-(1->5)-[alpha-Kdo-(2->4)]-alpha-Kdo-(2->6)-lipid A (MNXM3608; chebi:61999), C137H241N2O65P3, charge -8, SMILES CCCCCCCCCCCCCC(=O)O[C@H](CCCCCCCCCCC)CC(=O)O[C@@H]1[C@@H](NC(=O)C[C@@H](CCCCCCCCCCC)OC(=O)CCCCCCCCCCC)[C@H](OC[C@H]2O[C@H](OP(=O)([O-])[O-])[C@H](NC(=O)C[C@H](O)CCCCCCCCCCC)[C@@H](OC(=O)C[C@H](O)CCCCCCCCCCC)[C@@H]2O)O[C@H](CO[C@]2(C(=O)[O-])C[C@@H](O[C@]3(C(=O)[O-])C[C@@H](O)[C@@H](O)[C@@H]([C@H](O)CO)O3)[C@@H](O[C@H]3O[C@H]([C@@H](O)CO)[C@@H](OP(=O)([O-])[O-])[C@H](O[C@H]4O[C@H]([C@@H](O)CO[C@H]5O[C@H]([C@@H](O)CO)[C@@H](O)[C@H](O)[C@@H]5O)[C@@H](O)[C@H](O[C@H]5O[C@H](CO)[C@@H](O)[C@H](O)[C@H]5O)[C@@H]4O)[C@@H]3O)[C@@H]([C@H](O)CO)O2)[C@H]1OP(=O)([O-])[O-]
- ADP (MNXM40333; chebi:456216), C10H12N5O10P2, charge -3, SMILES NC1=NC=NC2=C1N=CN2[C@@H]1O[C@H](COP(=O)([O-])OP(=O)([O-])[O-])[C@@H](O)[C@H]1O

The same reaction in each source database:
- Rhea 29923: alpha-D-Glc-(1->3)-L-alpha-D-Hep-(1->3)-4-O-PO3(2-)-L-alpha-D-Hep-(1->5)-[alpha-Kdo-(2->4)]-alpha-Kdo-(2->6)-lipid A + ADP-L-glycero-beta-D-manno-heptose = alpha-D-Glc-(1->3)-[L-alpha-D-Hep-(1->7)]-L-alpha-D-Hep-(1->3)-4-O-PO3(2-)-L-alpha-D-Hep-(1->5)-[alpha-Kdo-(2->4)]-alpha-Kdo-(2->6)-lipid A + ADP + H(+)
